Activation of the integrated stress response via activation of EIF2AK3/PERK in response to unfolded protein response promotes expression of COX7A2L/SCAF1, increasing formation of respiratory chain supercomplexes (Human).
GO-CAM causal activity model. Organism: Homo sapiens.
Gene products: ATF4, COX7A2L, EIF2AK3, EIF2S1

Steps, upstream to downstream:
1. eukaryotic translation initiation factor 2alpha kinase activity, enabled by EIF2AK3 [PMID 31023583]
   input: EIF2S1 [PMID 10026192, PMID 10677345]
   occurs in: endoplasmic reticulum membrane [GO_REF:0000024]
   part of: PERK-mediated unfolded protein response [PMID 31023583]
   directly negatively regulates (-) step 5 (EIF2S1 cap-dependent translation initiation factor activity) [PMID 10026192, PMID 10677345]
   directly positively regulates (+) step 2 (EIF2S1 IRES-mediated translation initiation factor activity) [PMID 10026192, PMID 10677345]

2. IRES-mediated translation initiation factor activity, enabled by EIF2S1 [PMID 16289705]
   input: ATF4 [PMID 31023583]
   occurs in: cytosol [GO_REF:0000024]
   part of: translational initiation (part of PERK-mediated unfolded protein response) [PMID 16289705]
   indirectly positively regulates (+) step 3 (ATF4 DNA-binding transcription factor activity) [PMID 16289705]

3. DNA-binding transcription factor activity, enabled by ATF4 [PMID 11960987, PMID 15109498, PMID 23123191, PMID 32132707]
   input: COX7A2L [PMID 31023583]
   occurs in: nucleus [PMID 23123191]
   part of: PERK-mediated unfolded protein response [PMID 31023583]
   indirectly positively regulates (+) step 4 (COX7A2L protein-macromolecule adaptor activity) [PMID 11960987, PMID 15109498, PMID 23123191, PMID 32132707]

4. protein-macromolecule adaptor activity, enabled by COX7A2L [PMID 27545886]
   input: respiratory chain complex III [PMID 27545886]; respiratory chain complex IV [PMID 27545886]
   occurs in: mitochondrial inner membrane [PMID 27545886]
   part of: mitochondrial respirasome assembly [PMID 27545886, PMID 31023583]

5. cap-dependent translation initiation factor activity, enabled by EIF2S1 [PMID 16289705]
   occurs in: cytosol [GO_REF:0000024]
   part of: translational initiation [PMID 16289705]